Curated chemical-gene interactions, Comparative Toxicogenomics Database
Organism: Mus musculus

The compound results in increased expression of protein:
- Ryr1, Ryr2 (PMID 22504960)

The compound results in decreased expression of mRNA:
- Nos1 (PMID 11585554)

The compound results in increased expression of mRNA:
- Nos1 (PMID 11585554)

Interactions in context:
- the compound binds to and results in increased activity of DRD1 protein (PMID 19500601)
- the compound promotes the reaction [Serotonin results in decreased phosphorylation of PPP1R1B protein] (PMID 11880652)
- the compound promotes the reaction [Serotonin results in increased phosphorylation of PPP1R1B protein] (PMID 11880652)
- Baclofen inhibits the reaction [the compound results in increased expression of RYR1 protein] (PMID 22504960)
- SCH 23390 inhibits the reaction [the compound results in increased expression of RYR1 protein] (PMID 22504960)
- Baclofen inhibits the reaction [the compound results in increased expression of RYR2 protein] (PMID 22504960)
- SCH 23390 inhibits the reaction [the compound results in increased expression of RYR2 protein] (PMID 22504960)

Effects on cell and tissue processes:
- Baclofen inhibits the reaction [the compound results in increased cAMP biosynthetic process], in Cerebral Cortex, Neurons (PMID 22504960)
- the compound results in increased cAMP biosynthetic process, in Cerebral Cortex, Neurons (PMID 22504960)
- decamethrin promotes the reaction [the compound results in increased locomotory behavior] (PMID 25630971)
- the compound results in increased locomotory behavior (PMID 25630971)

Compound: SK&F 82958 (MeSH C071262)
